4-Carboxy-4-hydroxy-2-oxoadipate (cpd02544) in ModelSEED biochemistry

formula C7H5O8, charge -3, mass 217.0; SMILES O=C([O-])CC(O)(CC(=O)C(=O)[O-])C(=O)[O-]; InChIKey RQMCNDRMPZBEOD-UHFFFAOYSA-K

Synonyms: 2-Hydroxy-4-oxobutane-1,2,4-tricarboxylate; 2-hydroxy-4-oxobutane-1,2,4-tricarboxylate; 4-Hydroxy-4-carboxymethyl-2-oxoglutarate; 4-carboxy-4-hydroxy-2-ketoadipate; 4-hydroxy-4-carboxymethyl-2-oxoglutarate; 4-oxalocitramalate; gamma-oxalocitramalate

KEGG C04115; MetaCyc 4-OH-4-ACETYL-2-OXOGLUTARATE; ChEBI 58075

Consumed in:
- 4-Carboxy-4-hydroxy-2-oxoadipate <=> Pyruvate + Oxaloacetate (rxn00255, EC 4.1.3.17)
- 4-Carboxy-4-hydroxy-2-oxoadipate <=> H2O + 4-Carboxy-2-hydroxy-cis,cis-muconate (rxn03050, EC 4.2.1.-, 4.2.1.83)
- 4-Carboxy-4-hydroxy-2-oxoadipate <=> H2O + 4-Oxalomesaconate (rxn03089, EC 4.2.1.83)
- 4-Carboxy-4-hydroxy-2-oxoadipate <=> H2O + 4-Carboxy-2-oxo-3-hexenedioate (rxn03272, EC 4.2.1.80)